EDNRA: innate immunity interactions
Curated in InnateDB. Organism: Homo sapiens.

- EDN1 physically associates with EDNRA (physical association). competition binding, neuronal cell line, PMID 10770212